Reactions with no subsystem in Gloeocapsopsis dulcis (part 3 of 3)
Subsystem of Moore2023 - Gloeocapsopsis dulcis model  (BioModels MODEL2303050001), a genome-scale metabolic model of Gloeocapsopsis dulcis. It holds 373 reactions.

- H+ + Molybdate + 5'-O-{[({[(5aR,8R,9aR)-2-amino-4-oxo-6-sulfanyl-7-sulfido-3,5,5a,8,9a,10-hexahydro-4H-pyrano[3,2-g]pteridin-8-yl]methoxy}phosphinato)oxy]phosphinato}adenosine => H2O + AMP + Mo-molybdopterin in the cytosol. adenylyl-molybdopterin:molybdate molybdate transferase (AMP-forming) (EC 2.10.1.1), no gene assigned.
- GTP + Mo-molybdopterin <=> PPi + Molybdopterin guanine dinucleotide in the cytosol. MobA (EC 2.7.7.77), no gene assigned.
- H2O + TTP => PPi + 2 H+ + dTMP in the cytosol. Nucleoside triphosphate pyrophosphorylase (dttp) (EC 3.6.1.-), no gene assigned.
- ATP + 1,2-Diisopentadecanoyl-sn-glycerol <=> ADP + 1,2-diisopentadecanoyl-sn-glycerol 3-phosphate in the cytosol. isopentadecanoyl-Diacylglycerol kinase (EC 2.7.1.107), no gene assigned.
- CTP + 1,2-diisopentadecanoyl-sn-glycerol 3-phosphate => PPi + H+ + CDP-1,2-diisopentadecanoylglycerol in the cytosol. isopentadecanoyl-phosphatidate cytidylyltransferase (EC 2.7.7.41), no gene assigned.
- ATP + 1,2-Diacyl-sn-glycerol dihexadecanoyl => ADP + 1,2-dihexadecanoyl-sn-glycerol 3-phosphate in the cytosol. diacylglycerol kinase (n-C16:0) (EC 2.7.1.107), no gene assigned.
- CTP + 1,2-dihexadecanoyl-sn-glycerol 3-phosphate => PPi + H+ + CDP-1,2-dihexadecanoylglycerol in the cytosol. CDP-diacylglycerol synthetase (n-C16:0) (EC 2.7.7.41), no gene assigned.
- H2O + N-Acetyl-D-glucosamine(anhydrous)N-Acetylmuramyl-tetrapeptide <=> N-Acetyl-D-glucosamine + 1,6-anhydrous-N-Acetylmuramyl-tetrapeptide in the cytosol. N-Acetyl-D-glucosamine(anhydrous)N-Acetylmuramyl-tetrapeptide beta -1,4-N-acetylglucosaminidase, no gene assigned.
- ATP + CoA + fa1 => PPi + AMP + fa1coa in the cytosol. FACOAL140(ISO) (EC 6.2.1.3), no gene assigned.
- NAD + TTP => NADP + H+ + dTDP in the cytosol. NAD kinase (dTTP) (EC 2.7.1.23), no gene assigned.
- 24 UDP-N-acetylglucosamine + Isotetradecanoyllipoteichoic acid (n=24), linked, unsubstituted <=> 24 UDP + Isotetradecanoyllipoteichoic acid (n=24), linked, N-acetyl-D-glucosamine in the cytosol. isotetradecanoyl-lipoteichoic acid synthesis (n=24), linked, N-acetylglucosamine substituted (EC 2.7.8.-), no gene assigned.
- 4a-Hydroxytetrahydrobiopterin <=> H2O + Dihydrobiopterin in the cytosol. 4a-hydroxytetrahydrobiopterin hydro-lyase (EC 4.2.1.96), no gene assigned.
- Muconolactone <=> H+ + cis,cis-Muconate in the cytosol. 2,5-Dihydro-5-oxofuran-2-acetate lyase (decyclizing) (EC 5.5.1.1), no gene assigned.
- H2O + 1,3-Bisphospho-D-glycerate => Phosphate + H+ + 3-Phosphoglycerate in the cytosol. 3-Phospho-D-glyceroyl phosphate phosphohydrolase (EC 3.6.1.7), no gene assigned.
- NADPH + H+ + 4-methyl-3-oxo-pentanoyl-ACP <=> NADP + 4-methyl-3-hydroxy-pentanoyl-ACP in the cytosol. 4-methyl-3-oxo-pentanoyl-ACP:NADP+ oxidoreductase (EC 1.1.1.0), no gene assigned.
- Succinylbenzoyl-CoA => CoA + 1-4-Dihydroxy-2-naphthoate in the cytosol. O-Succinylbenzoyl-CoA 1,4-dihydroxy-2-naphthoate-lyase (EC 4.1.3.36), no gene assigned.
- 1-4-Dihydroxy-2-naphthoate + Farnesylfarnesylgeraniol => CO2 + PPi + 2-Demethylmenaquinol 8 in the cytosol. 1,4-dihydroxy-2-naphthoate octaprenyltransferase (EC 2.5.1.74), no gene assigned.
- ATP + 1,2-Diacyl-sn-glycerol ditetradecanoyl => ADP + 1,2-ditetradecanoyl-sn-glycerol 3-phosphate in the cytosol. diacylglycerol kinase (n-C14:0) (EC 2.7.1.107), no gene assigned.
- CTP + 1,2-ditetradecanoyl-sn-glycerol 3-phosphate => PPi + H+ + CDP-1,2-ditetradecanoylglycerol in the cytosol. CDP-diacylglycerol synthetase (n-C14:0) (EC 2.7.7.41), no gene assigned.
- NADPH + H+ + 4-methyl-3-oxo-hexanoyl-ACP <=> NADP + 4-methyl-3-hydroxy-hexanoyl-ACP in the cytosol. 4-methyl-3-oxo-hexanoyl-ACP:NADP+ oxidoreductase (EC 1.1.1.0), no gene assigned.
- 4-methyl-3-hydroxy-hexanoyl-ACP <=> H2O + 4-methyl-trans-hex-2-enoyl-ACP in the cytosol. 4-methyl-3-hydroxy-hexanoyl-ACP hydro-lyase (EC 4.2.1.0), no gene assigned.
- NADH + H+ + 4-methyl-trans-hex-2-enoyl-ACP => NAD + 4-methyl-hexanoyl-ACP in the cytosol. 4-methyl-trans-hex-2-enoyl-ACP:NAD+ oxidoreductase (A-specific) (EC 1.3.1.0), no gene assigned.
- NADH + H+ + Ubiquinone-8 => NAD + Ubiquinol-8 in the cytosol. dihydronicotinamide adenine dinucleotide-coenzyme Q reductase (EC 1.6.5.2, 1.6.5.3, 1.6.5.9), no gene assigned.
- NADPH + H+ + 15-methyl-3-oxo-hexa-decanoyl-ACP <=> NADP + 15-methyl-3-hydroxy-hexa-decanoyl-ACP in the cytosol. 15-methyl-3-oxo-hexa-decanoyl-ACP:NADP+ oxidoreductase (EC 1.1.1.0), no gene assigned.
- 15-methyl-3-hydroxy-hexa-decanoyl-ACP <=> H2O + 15-methyl-trans-hexa-dec-2-enoyl-ACP in the cytosol. 15-methyl-3-hydroxy-hexa-decanoyl-ACP hydro-lyase (EC 4.2.1.0), no gene assigned.
- NADH + H+ + 15-methyl-trans-hexa-dec-2-enoyl-ACP => NAD + 15-methyl-hexa-decanoyl-ACP in the cytosol. 15-methyl-trans-hexa-dec-2-enoyl-ACP:NAD+ oxidoreductase (A-specific) (EC 1.3.1.0), no gene assigned.
- NADPH + H+ + 10-methyl-3-oxo-dodecanoyl-ACP <=> NADP + 10-methyl-3-hydroxy-dodecanoyl-ACP in the cytosol. 10-methyl-3-oxo-dodecanoyl-ACP:NADP+ oxidoreductase (EC 1.1.1.0), no gene assigned.
- 10-methyl-3-hydroxy-dodecanoyl-ACP <=> H2O + 10-methyl-trans-dodec-2-enoyl-ACP in the cytosol. 10-methyl-3-hydroxy-dodecanoyl-ACP hydro-lyase (EC 4.2.1.0), no gene assigned.
- NADH + H+ + 10-methyl-trans-dodec-2-enoyl-ACP => NAD + 10-methyl-dodecanoyl-ACP in the cytosol. 10-methyl-trans-dodec-2-enoyl-ACP:NAD+ oxidoreductase (A-specific) (EC 1.3.1.0), no gene assigned.
- (R)-3-hydroxy-cis-dodec-5-enoyl-[acyl-carrier protein] <=> H2O + trans-3-cis-5-dodecenoyl-[acyl-carrier protein] in the cytosol. 3-hydroxyacyl-[acyl-carrier-protein] dehydratase (n-C12:1) (EC 4.2.1.61), no gene assigned.
- ATP + 1,2-Diacyl-sn-glycerol dioctadecanoyl => ADP + 1,2-dioctadecanoyl-sn-glycerol 3-phosphate in the cytosol. diacylglycerol kinase (n-C18:0) (EC 2.7.1.107), no gene assigned.
- kdo2-lipid a + ADP-L-glycero-D-manno-heptose + 3 H+ => ADP + heptosyl-kdo2-lipidA in the cytosol. heptosyltransferase I (LPS core synthesis) (EC 2.4.-.-), no gene assigned.
- ADP-L-glycero-D-manno-heptose + heptosyl-kdo2-lipidA <=> ADP + heptosyl-heptosyl-kdo2-lipidA in the cytosol. heptosyltransferase II (LPS core synthesis) (EC 2.-.-.-), no gene assigned.
- heptosyl-heptosyl-kdo2-lipidA + ATP => 4 H+ + phospho-heptosyl-heptosyl-kdo2-lipidA + ADP in the cytosol. LPS heptose kinase I (LPS core synthesis), no gene assigned.
- phospho-heptosyl-heptosyl-kdo2-lipidA + ADP-L-glycero-D-manno-heptose => ADP + heptosyl-phospho-heptosyl-heptosyl-kdo2-lipidA in the cytosol. heptosyltransferase III (LPS core synthesis), no gene assigned.
- ATP + heptosyl-phospho-heptosyl-heptosyl-kdo2-lipidA => ADP + phospho-heptosyl-phospho-heptosyl-heptosyl-kdo2-lipidA + H+ in the cytosol. LPS heptose kinase II (LPS core synthesis), no gene assigned.
- CMP-KDO + phospho-heptosyl-phospho-heptosyl-heptosyl-kdo2-lipidA => H+ + CMP + kdo-phospho-heptosyl-phospho-heptosyl-heptosyl-kdo2-lipidA in the cytosol. 3-deoxy-D-manno-octulosonic acid transferase III (LPS core biosynthesis), no gene assigned.
- dTDP-rhamnose + kdo-phospho-heptosyl-phospho-heptosyl-heptosyl-kdo2-lipidA + 4 H+ => dTDP + inner core oligosaccharide lipid A in the cytosol. rhamnosyltransferase I (LPS core biosynthesis), no gene assigned.
- UDP-glucose + inner core oligosaccharide lipid A => UDP + glucosyl-inner core oligosaccharide lipid A + 4 H+ in the cytosol. glucosyltransferase I (LPS core synthesis), no gene assigned.
- UDP-glucose + glucosyl-inner core oligosaccharide lipid A => UDP + galactosyl-glucosyl-inner core oligosaccharide lipid A in the cytosol. galactosyltransferase I (LPS core synthesis), no gene assigned.
- galactosyl-glucosyl-inner core oligosaccharide lipid A + UDP-glucose => glucosyl-galactosyl-glucosyl-inner core oligosaccharide lipid A + UDP in the cytosol. glucosyltransferase II (LPS core synthesis), no gene assigned.
- glucosyl-galactosyl-glucosyl-inner core oligosaccharide lipid A + UDP-glucose => UDP + glucosyl-glucosyl-galactosyl-glucosyl-inner core oligosaccharide lipid A in the cytosol. glucosyltransferase III (LPS core synthesis), no gene assigned.
- glucosyl-glucosyl-galactosyl-glucosyl-inner core oligosaccharide lipid A + ADP-L-glycero-D-manno-heptose => core oligosaccharide lipid A + ADP in the cytosol. heptosyltransferase IV (LPS core synthesis), no gene assigned.
- Acetoacetyl-ACP + 7 Malonyl-acyl-carrierprotein- + 15 H+ + 16 NADPH => 8 H2O + 16 NADP + Octadecanoyl-ACP + 7 CO2 + 7 ACP in the cytosol. Fatty acid biosynthesis (n-C18:0), no gene assigned.
- ATP + 1,2-Dianteisoheptadecanoyl-sn-glycerol <=> ADP + 1,2-dianteisoheptadecanoyl-sn-glycerol 3-phosphate in the cytosol. anteisoheptadecanoyl-Diacylglycerol kinase (EC 2.7.1.107), no gene assigned.
- CTP + 1,2-dianteisoheptadecanoyl-sn-glycerol 3-phosphate => PPi + H+ + CDP-1,2-dianteisoheptadecanoylglycerol in the cytosol. anteisoheptadecanoyl-phosphatidate cytidylyltransferase (EC 2.7.7.41), no gene assigned.
- S-Dihydroorotate + Ubiquinone-8 => Orotate + Ubiquinol-8 in the cytosol. (S)-dihydroorotate:quinone oxidoreductase (EC 1.3.3.1, 1.3.5.2), no gene assigned.
- NADPH + H+ + 14-methyl-3-oxo-pentadecanoyl-ACP <=> NADP + 14-methyl-3-hydroxy-pentadecanoyl-ACP in the cytosol. 14-methyl-3-oxo-pentadecanoyl-ACP:NADP+ oxidoreductase (EC 1.1.1.0), no gene assigned.
- 24 UDP-N-acetylglucosamine + Anteisopentadecanoyllipoteichoic acid (n=24), linked, unsubstituted <=> 24 UDP + Anteisopentadecanoyllipoteichoic acid (n=24), linked, N-acetyl-D-glucosamine in the cytosol. anteisopentadecanoyl-lipoteichoic acid synthesis (n=24), linked, N-acetylglucosamine substituted (EC 2.7.8.-), no gene assigned.
- H2O + GTP => Formate + H+ + 7,8-Dihydroneopterin 3'-triphosphate in the cytosol. GTP 7,8-8,9-dihydrolase (EC 3.5.4.16), no gene assigned.
- ATP + Formate + GAR => ADP + Phosphate + H+ + N-Formyl-GAR in the cytosol. glycinamide ribonucleotide transformylase (EC 2.1.2.-), no gene assigned.
- H2O + NAD + AIR <=> NADH + 2 Formate + 4 H+ + 4-Amino-5-phosphomethyl-2-methylpyrimidine in the cytosol. 4-amino-2-methyl-5-phosphomethylpyrimidine synthetase, no gene assigned.
- NADPH + H+ + Menaquinone 8 => NADP + Menaquinol 8 in the cytosol. NADPH Quinone Reductase (Menaquinone-8) (EC 1.6.99.6), no gene assigned.
- NADPH + H+ + 8-methyl-3-oxo-decanoyl-ACP <=> NADP + 8-methyl-3-hydroxy-decanoyl-ACP in the cytosol. 8-methyl-3-oxo-decanoyl-ACP:NADP+ oxidoreductase (EC 1.1.1.0), no gene assigned.
- hexadecanoyl-acp + Malonyl-acyl-carrierprotein- => CO2 + ACP + 3-Oxooctodecanoyl-ACP in the cytosol. 3-Oxooctodecanoyl-ACP:malonyl-[acyl-carrier-protein] C-acyltransferase (decarboxylating) (EC 2.3.1.0), no gene assigned.
- NADPH + H+ + 3-Oxooctodecanoyl-ACP <=> NADP + 3-Hydroxyoctodecanoyl-ACP in the cytosol. 3-Hydroxyoctodecanoyl-ACP:NADP+ oxidoreductase (EC 1.1.1.0), no gene assigned.
- 3-Hydroxyoctodecanoyl-ACP <=> H2O + trans-Octodec-2-enoyl-ACP in the cytosol. trans-Octodec-2-enoyl-ACP hydro-lyase (EC 4.2.1.0), no gene assigned.
- 2 H+ + 4-Amino-2-methyl-5-diphosphomethylpyrimidine + (2R,5Z)-4-methyl-5-[2-(phosphonatooxy)ethylidene]-2,5-dihydro-1,3-thiazole-2-carboxylate => CO2 + PPi + Thiamine phosphate in the cytosol. thiamin phosphate synthase (EC 2.5.1.3), no gene assigned.
- H+ + Myristoyl-ACP + 1-tetradecanoyl-sn-glycerol 3-phosphate => ACP + 1,2-ditetradecanoyl-sn-glycerol 3-phosphate in the cytosol. 1-tetradecanoyl-sn-glycerol 3-phosphate O-acyltransferase (n-C14:0) (EC 2.3.1.51), no gene assigned.
- NADH + H+ + 12-methyl-trans-tetra-dec-2-enoyl-ACP => NAD + 12-methyl-tetra-decanoyl-ACP in the cytosol. 12-methyl-trans-tetra-dec-2-enoyl-ACP:NAD+ oxidoreductase (A-specific) (EC 1.3.1.0), no gene assigned.
- FMNH2 + DMAP <=> Phosphate + 3,3,4,5-tetramethyl-7-[(2S,3S,4R)-2,3,4-trihydroxy-5-(phosphonatooxy)pentyl]-2,3-dihydro-1H,7H-naphtho[1,8-fg]pteridine-9,11(8H,10H)-dione in the cytosol. rxn46694_-_c0_c0 (EC 2.5.1.129), no gene assigned.
- Glycolate + Menaquinone 8 => Glyoxalate + Menaquinol 8 in the cytosol. Glycolate oxidase, no gene assigned.
- H2O + H+ + (4-amino-2-methylpyrimidin-5-yl)methanaminium <=> NH3 + Toxopyrimidine in the cytosol. 4-amino-5-aminomethyl-2-methylpyrimidine aminohydrolase (EC 3.5.99.2), no gene assigned.
- NADH + H+ + 14-methyl-trans-pentadec-2-enoyl-ACP => NAD + 14-methyl-pentadecanoyl-ACP in the cytosol. 14-methyl-trans-pentadec-2-enoyl-ACP:NAD+ oxidoreductase (A-specific) (EC 1.3.1.0), no gene assigned.
- 4--1-D-Ribitylamino-5-aminouracil + 5-Amino-6--5-phosphoribitylaminouracil => Phosphate + 2 6-7-Dimethyl-8--1-D-ribityllumazine in the cytosol. riboflavin synthase alpha chain, no gene assigned.
- Isopentenyldiphosphate + all-trans-Heptaprenyl diphosphate => PPi + H+ + Farnesylfarnesylgeraniol in the cytosol. rxn12008 (EC 2.5.1.-), no gene assigned.
- 2 NAD + H2S + Dethiobiotin + H2O + ATP => BIOT + 3 H+ + 2 NADH + PPi + AMP in the cytosol. Biotin synthase, no gene assigned.
- H2O + NAD + Aminoacetaldehyde => NADH + Glycine + 2 H+ in the cytosol. aldehyde dehydrogenase (aminoacetaldehyde, NAD), no gene assigned.
- NADH + H+ + 12-methyl-trans-tridec-2-enoyl-ACP => NAD + 12-methyl-tridecanoyl-ACP in the cytosol. 12-methyl-trans-tridec-2-enoyl-ACP:NAD+ oxidoreductase (A-specific) (EC 1.3.1.0), no gene assigned.
- ATP + CoA + fa12 => PPi + AMP + fa12coa in the cytosol. FACOAL170(anteiso) (EC 6.2.1.3), no gene assigned.
- Isopentenyldiphosphate + Farnesyldiphosphate => PPi + H+ + trans,trans,cis-Geranylgeranyl diphosphate in the cytosol. Farnesyl diphosphate:Isopentenyl diphosphate farnesyl cistransferase (EC 2.5.1.-), no gene assigned.
- NADP + D-glucose-6-phosphate => NADPH + H+ + 6-phospho-D-glucono-1-5-lactone in the cytosol. D-glucose-6-phosphate:NADP+ 1-oxidoreductase (EC 1.1.1.363, 1.1.1.49), no gene assigned.
- NADP + S-(Hydroxymethyl)glutathione <=> NADPH + H+ + S-Formylglutathione in the cytosol. S-(hydroxymethyl)glutathione:NADP+ oxidoreductase (EC 1.1.1.284), no gene assigned.
- NADH + H+ + 4-methyl-trans-pent-2-enoyl-ACP => NAD + 4-methyl-pentanoyl-ACP in the cytosol. 4-methyl-trans-pent-2-enoyl-ACP:NAD+ oxidoreductase (A-specific) (EC 1.3.1.0), no gene assigned.
- NADPH + H+ + 6-methyl-3-oxo-octanoyl-ACP <=> NADP + 6-methyl-3-hydroxy-octanoyl-ACP in the cytosol. 6-methyl-3-oxo-octanoyl-ACP:NADP+ oxidoreductase (EC 1.1.1.0), no gene assigned.
- 24 UDP-N-acetylglucosamine + Myristoyllipoteichoic acid (n=24), linked, unsubstituted <=> 24 UDP + Myristoyllipoteichoic acid (n=24), linked, N-acetyl-D-glucosamine in the cytosol. myristoyl-lipoteichoic acid synthesis (n=24), linked, N-acetylglucosamine substituted (EC 2.7.8.-), no gene assigned.
- NADH + H+ + 8-methyl-trans-dec-2-enoyl-ACP => NAD + 8-methyl-decanoyl-ACP in the cytosol. 8-methyl-trans-dec-2-enoyl-ACP:NAD+ oxidoreductase (A-specific) (EC 1.3.1.0), no gene assigned.
- NADH + H+ + 8-methyl-trans-non-2-enoyl-ACP => NAD + 8-methyl-nonanoyl-ACP in the cytosol. 8-methyl-trans-non-2-enoyl-ACP:NAD+ oxidoreductase (A-specific) (EC 1.3.1.0), no gene assigned.
- NADPH + H+ + 13-methyl-3-oxo-tetra-decanoyl-ACP <=> NADP + 13-methyl-3-hydroxy-tetra-decanoyl-ACP in the cytosol. 13-methyl-3-oxo-tetra-decanoyl-ACP:NADP+ oxidoreductase (EC 1.1.1.0), no gene assigned.
- H2O + H+ + 5-Methylthioadenosine => NH3 + 5'-Deoxy-5'-methylthioinosine in the cytosol. S-methyl-5'-thioadenosine amidohydrolase (EC 3.5.4.31), no gene assigned.
- 3-phosphoadenylylsulfate + TRHL <=> Adenosine 3-5-bisphosphate + H+ + 2-O-sulfo-alpha,alpha-trehalose in the cytosol. rxn43470_-_c0_c0 (EC 2.8.2.37), no gene assigned.
- H2O + Adenosine 3-5-bisphosphate => Phosphate + AMP in the cytosol. Adenosine 3',5'-bisphosphate 3'-phosphohydrolase (EC 3.1.3.7), no gene assigned.
- NADPH + H+ + 12-methyl-3-oxo-tetra-decanoyl-ACP <=> NADP + 12-methyl-3-hydroxy-tetra-decanoyl-ACP in the cytosol. 12-methyl-3-oxo-tetra-decanoyl-ACP:NADP+ oxidoreductase (EC 1.1.1.0), no gene assigned.
- ATP + CoA + fa4 => PPi + AMP + fa4coa in the cytosol. FACOAL150(anteiso) (EC 6.2.1.3), no gene assigned.
- O2 + H2O2 => 2 H+ + 2 O2- in the cytosol. Superoxide:superoxide oxidoreductase (EC 1.15.1.1), no gene assigned.
- 2 2-Octaprenylphenol + O2 => 2 2-Octaprenyl-6-hydroxyphenol in the cytosol. 2-octaprenylphenol hydroxylase, no gene assigned.
- H2O + 5-Hydroxyisourate => CO2 + H+ + Allantoin in the cytosol. rxn04133, no gene assigned.
- H2O + H+ + L-2-Lysophosphatidylethanolamine => Glycerophosphoethanolamine + ocdca in the cytosol. Lysophospholipase L1 (2-acylglycerophosphoethanolamine, n-C18:0) (periplasm) (EC 3.1.1.5), no gene assigned.
- 11-methyl-3-hydroxy-dodecanoyl-ACP <=> H2O + 11-methyl-trans-dodec-2-enoyl-ACP in the cytosol. 11-methyl-3-hydroxy-dodecanoyl-ACP hydro-lyase (EC 4.2.1.0), no gene assigned.
- NADH + H+ + 11-methyl-trans-dodec-2-enoyl-ACP => NAD + 11-methyl-dodecanoyl-ACP in the cytosol. 11-methyl-trans-dodec-2-enoyl-ACP:NAD+ oxidoreductase (A-specific) (EC 1.3.1.0), no gene assigned.
- 15-cis-Phytoene => 2 H2 + 9,9'-Di-cis-zeta-carotene in the cytosol. rxn07341 (EC 1.14.99.-), no gene assigned.
- 9,9'-Di-cis-zeta-carotene => 7,9,7',9'-Tetra-cis-lycopene + 2 H2 in the cytosol. rxn07342 (EC 1.14.99.30), no gene assigned.
- Lycopene => beta-Carotene in the cytosol. rxn11573, no gene assigned.
- hv550 => car in the cytosol. R0046, no gene assigned.
- 2 H+ + 2 NADPH + O2 => 2 NADP + 2 H2O in the cytosol. R0030, no gene assigned.
- NAD + CoA + Pyruvate => NADH + CO2 + Acetyl-CoA in the cytosol. pyruvate:NAD+ 2-oxidoreductase (CoA-acetylating) (EC 1.8.1.4, 1.2.1.-, 2.3.1.12, 1.2.4.1), no gene assigned.
- 12 NADPH + Acetyl-CoA + 17 H+ + 6 Malonyl-CoA => 7 CoA + 6 CO2 + Myristic acid + 12 NADP + 5 H2O in the cytosol. b-ketoacyl synthetase (n-C14:0), no gene assigned.
- Acetyl-CoA + 22 H+ + 15 NADPH + 8 Malonyl-CoA => 9 CoA + octadecenoate + 7 H2O + 15 NADP + 8 CO2 in the cytosol. b-ketoacyl synthetase (n-C18:1), no gene assigned.
- Acetyl-CoA + Carboxybiotin-carboxyl-carrier protein => Malonyl-CoA + Holo-[carboxylase] in the cytosol. Acetyl-CoA:carbon-dioxide ligase (ADP-forming) (EC 6.4.1.2), no gene assigned.
- ATP + H2CO3 + Holo-[carboxylase] => ADP + Phosphate + H+ + Carboxybiotin-carboxyl-carrier protein in the cytosol. biotin-carboxyl-carrier-protein:carbon-dioxide ligase (ADP-forming) (EC 6.3.4.14), no gene assigned.
- Acetyl-CoA + Maltose => CoA + Acetyl-maltose in the cytosol. Acetyl-CoA:maltose O-acetyltransferase (EC 2.3.1.79), no gene assigned.
- Pyruvate + L-Aspartate4-semialdehyde => 2 H2O + H+ + Dihydrodipicolinate in the cytosol. L-Aspartate-4-semialdehyde hydro-lyase (adding pyruvate and cyclizing) (EC 4.2.1.52), no gene assigned.
- APS + trdrd => AMP + H+ + Sulfite + trdox in the cytosol. AMP,sulfite:thioredoxin-disulfide oxidoreductase(adenosine-5'-phosphosulfate-forming) (EC 1.8.4.10), no gene assigned.
- 3 H2O + H2S + 3 Oxidizedferredoxin <=> 6 H+ + Sulfite + 3 Reducedferredoxin in the cytosol. sulphite reductase (EC 1.8.7.1), no gene assigned.
- NADP + H+ + Reducedferredoxin => NADPH + Oxidizedferredoxin in the cytosol. Ferredoxin:NADP+ oxidoreductase (EC 1.18.1.2), no gene assigned.
- FBred + Oxidizedferredoxin => FBoxd + Reducedferredoxin in the cytosol. R0029, no gene assigned.
- FAred + FBoxd => FAoxd + FBred in the cytosol. R0028, no gene assigned.
- FXred + FAoxd => FXoxd + FAred in the cytosol. R0027, no gene assigned.
- A1red + FXoxd => A1oxd + FXred in the cytosol. R0026, no gene assigned.
- A0red + A1oxd => A0oxd + A1red in the cytosol. R0025, no gene assigned.
- P700e + A0oxd => P700oxd + A0red in the cytosol. R0024, no gene assigned.
- Plcred + P700oxd => P700red + Plcoxd in the cytosol. R0023, no gene assigned.
- P700red + hv700 => P700e in the cytosol. R0022, no gene assigned.
- Cytfred + Plcoxd => Cytfoxd + Plcred in the cytosol. R0021, no gene assigned.
- FeSred + Cytfoxd => FeSoxd + Cytfred in the cytosol. R0020, no gene assigned.
- CytQored + FeSoxd + CytQboxd => CytQooxd + FeSred + CytQbred in the cytosol. R0017, no gene assigned.
- 2 CytQbred + CytQioxd => 2 CytQboxd + CytQired in the cytosol. R0018, no gene assigned.
- trdox + 2 H+ + 2 Reducedferredoxin => 2 Oxidizedferredoxin + trdrd in the cytosol. R0036, no gene assigned.
- H2O2 + trdrd => 2 H2O + trdox in the cytosol. hydrogen peroxide reductase (thioredoxin) (EC 1.11.1.-), no gene assigned.
- H2O + Acetylphosphate + trdox + NH3 => Glycine + H+ + Phosphate + trdrd in the cytosol. acetyl-phosphate ammonia:thioredoxin disulfide oxidoreductase(glycine-forming) (EC 1.21.4.2), no gene assigned.
- H2S2O3 + O-Acetyl-L-serine + trdrd => Acetate + H+ + Sulfite + L-Cysteine + trdox in the cytosol. O3-acetyl-L-serine:thiosulfate 2-amino-2-carboxyethyltransferase (reducing, L-cysteine-forming) (EC 2.5.1.49, 2.5.1.47), no gene assigned.
- H+ + NADP + 2 Reducedferredoxin <=> 2 Oxidizedferredoxin + NADPH in the cytosol. R543, no gene assigned.
- 2-Hydroxyethyl-ThPP + Pyruvate => ALCTT + TPP in the cytosol. 2-Acetolactate pyruvate-lyase (carboxylating) (EC 2.2.1.6), no gene assigned.
- Pyruvate + CTP => Phosphoenolpyruvate + H+ + CDP in the cytosol. CTP:pyruvate 2-O-phosphotransferase (EC 2.7.1.40), no gene assigned.
- Phosphoenolpyruvate + Glycerone <=> Pyruvate + Glycerone-phosphate in the cytosol. Phosphoenolpyruvate:glycerone phosphotransferase (EC 2.7.1.121), no gene assigned.
- Pyruvate + UTP => UDP + Phosphoenolpyruvate + H+ in the cytosol. UTP:pyruvate 2-O-phosphotransferase (EC 2.7.1.40), no gene assigned.
- H2O + Glycerone-phosphate => Phosphate + Glycerone in the cytosol. Glycerone phosphate phosphohydrolase (alkaline optimum) (EC 3.1.3.1, 3.1.3.2), no gene assigned.
- 2 QAred + QBoxd => 2 QAoxd + QBred in the cytosol. R0014, no gene assigned.
- Phered + QAoxd => Pheoxd + QAred in the cytosol. R0013, no gene assigned.
- P680e + Pheoxd => P680oxd + Phered in the cytosol. R0012, no gene assigned.
- Yzred + P680oxd <=> P680red + Yzoxd in the cytosol. R0011, no gene assigned.
- P680red + hv680 <=> P680e in the cytosol. R0010, no gene assigned.
- Mnred + 4 Yzoxd => Mn2+ + 4 Yzred in the cytosol. R0009, no gene assigned.
- ApcDEFe => ApcDEFg + hv700 in the cytosol. R0007, no gene assigned.
- hv670 + ApcDEFg => ApcDEFe in the cytosol. R0005, no gene assigned.
- ApcDEFe => hv680 + ApcDEFg in the cytosol. R0006, no gene assigned.
- APCe => APCg + hv670 in the cytosol. R0004, no gene assigned.
- hv650 + APCg => APCe in the cytosol. R0003, no gene assigned.
- PCe => PCg + hv650 in the cytosol. R0002, no gene assigned.
- PCg + hv620 => PCe in the cytosol. R0001, no gene assigned.